MNXR103685: RE2477

Reaction: S-adenosyl-L-homocysteine (MNXM1102167) + harman (MNXM11747) + H(+) (MNXM1) = S-adenosyl-L-methionine (MNXM1363767) + beta-carboline (MNXM43781)
Mass and charge balanced.
Compounds:
- S-adenosyl-L-homocysteine (MNXM1102167; chebi:57856), C14H20N6O5S, charge 0, SMILES NC1=NC=NC2=C1N=CN2[C@@H]1O[C@H](CSCC[C@H]([NH3+])C(=O)[O-])[C@@H](O)[C@H]1O
- harman (MNXM11747; chebi:5623), C12H10N2, charge 0, SMILES CC1=C2NC3=C(C=CC=C3)C2=CC=N1
- H(+) (MNXM1; mnx:PROTON), H, charge 1, SMILES [H+]
- S-adenosyl-L-methionine (MNXM1363767; chebi:59789), C15H23N6O5S, charge 1, SMILES C[S+](CC[C@H]([NH3+])C(=O)[O-])C[C@H]1O[C@@H](N2C=NC3=C2N=CN=C3N)[C@H](O)[C@@H]1O
- beta-carboline (MNXM43781; chebi:109895), C11H8N2, charge 0, SMILES C1=CC2=C(C=C1)C1=C(C=NC=C1)N2

The same reaction in each source database:
- BiGG RE2477C (RE2477): S-Adenosyl-L-homocysteine + H+ + Harman = S-Adenosyl-L-methionine + Beta-carboline
- VMH RE2477C: S-Adenosyl-L-methionine + beta-carboline => h + S-Adenosyl-L-homocysteine + Harman
